Target: NAV2
Organism: Homo sapiens
Identifier: Q8IVL1
Protein name: Neuron navigator 2

Regulation collected from pathway and interaction resources:
1. CREB1 (Cyclic AMP-responsive element-binding protein 1) activates NAV2 [SPIKE; PMID 20864035]
2. ZMYND8 (MYND-type zinc finger-containing chromatin reader ZMYND8) induces transcription of NAV2 [SIGNOR; PMID 21620140]
3. Binding partners, no direction known: APC [SPIKE; PMID 20936779]; ING5 [HINT, HPRD, IntAct, SPIKE; PMID 33961781, 16189514, 25416956]; PIAS2 [HPRD, IntAct, SPIKE; PMID 16189514, 25416956]

Intercellular roles and location: intracellular